Fabp1, Scp2 mouse PMID:29307784
GO-CAM causal activity model. Organism: Mus musculus.
Gene products: Fabp1, Scp2

Steps, upstream to downstream:
1. activity of Fabp1 [genetic interaction: PMID 29307784]
   is causally upstream of or within step 2 (lipid metabolic process) [genetic interaction: PMID 29307784]

2. lipid metabolic process
   occurs in: liver [PMID 29307784]

3. activity of Scp2 [genetic interaction: PMID 29307784]
   is causally upstream of or within step 4 (lipid metabolic process) [genetic interaction: PMID 29307784]

4. lipid metabolic process
   occurs in: liver [PMID 29307784]

5. activity of Fabp1 [genetic interaction: PMID 29307784]
   is causally upstream of or within step 6 (phospholipid metabolic process) [genetic interaction: PMID 29307784]

6. phospholipid metabolic process
   occurs in: liver [PMID 29307784]

7. activity of Scp2 [genetic interaction: PMID 29307784]
   is causally upstream of or within step 8 (phospholipid metabolic process) [genetic interaction: PMID 29307784]

8. phospholipid metabolic process
   occurs in: liver [PMID 29307784]

9. activity of Fabp1 [genetic interaction: PMID 29307784]
   is causally upstream of or within step 10 (cholesterol metabolic process) [genetic interaction: PMID 29307784]

10. cholesterol metabolic process
   occurs in: liver [PMID 29307784]

11. activity of Scp2 [genetic interaction: PMID 29307784]
   is causally upstream of or within step 12 (cholesterol metabolic process) [genetic interaction: PMID 29307784]

12. cholesterol metabolic process
   occurs in: liver [PMID 29307784]

13. activity of Fabp1 [genetic interaction: PMID 29307784]
   is causally upstream of or within step 14 (acylglycerol metabolic process) [genetic interaction: PMID 29307784]

14. acylglycerol metabolic process
   occurs in: liver [PMID 29307784]

15. activity of Scp2 [genetic interaction: PMID 29307784]
   is causally upstream of or within step 16 (acylglycerol metabolic process) [genetic interaction: PMID 29307784]

16. acylglycerol metabolic process
   occurs in: liver [PMID 29307784]

17. activity of Fabp1 [genetic interaction: PMID 29307784]
   is causally upstream of or within fatty acid oxidation [genetic interaction: PMID 29307784]

18. activity of Scp2 [genetic interaction: PMID 29307784]
   is causally upstream of or within fatty acid oxidation [genetic interaction: PMID 29307784]

19. activity of Fabp1 [genetic interaction: PMID 29307784]
   is causally upstream of or within step 20 (gene expression) [genetic interaction: PMID 29307784]

20. gene expression
   occurs in: liver [PMID 29307784]

21. activity of Scp2 [genetic interaction: PMID 29307784]
   is causally upstream of or within step 22 (gene expression) [genetic interaction: PMID 29307784]

22. gene expression
   occurs in: liver [PMID 29307784]

23. activity of Fabp1 [genetic interaction: PMID 29307784]
   is causally upstream of or within step 24 (lipoprotein metabolic process) [genetic interaction: PMID 29307784]

24. lipoprotein metabolic process
   occurs in: serum [PMID 29307784]

25. activity of Scp2 [genetic interaction: PMID 29307784]
   is causally upstream of or within step 26 (lipoprotein metabolic process) [genetic interaction: PMID 29307784]

26. lipoprotein metabolic process
   occurs in: serum [PMID 29307784]

27. activity of Fabp1 [genetic interaction: PMID 29307784]
   is causally upstream of or within step 28 (protein metabolic process) [genetic interaction: PMID 29307784]

28. protein metabolic process
   input: apoprotein [PMID 29307784]
   occurs in: serum [PMID 29307784]

29. activity of Scp2 [genetic interaction: PMID 29307784]
   is causally upstream of or within step 30 (protein metabolic process) [genetic interaction: PMID 29307784]

30. protein metabolic process
   input: apoprotein [PMID 29307784]
   occurs in: serum [PMID 29307784]